Organism: Drosophila melanogaster
Source: DroID transcription factor to gene interactions

Targets from REDfly-18-JAN-11 (2):
- Hsp70Ab (Heat shock protein 70 Ab)
- Hsp83 (Heat shock protein 83)

Transcription factor: Hsf (Heat shock factor)
